An enzyme

This enzyme is Transferred to 1.3.99.20 and 1.3.7.9.
EC 1.3.99.20
Class: Oxidoreductases > Acting on the CH-CH group of donors > With unknown physiological acceptors

## Comment
* Transferred entry: EC 1.3.99.20, 4-hydroxybenzoyl-CoA reductase. Now EC 1.3.7.9, 4-hydroxybenzoyl-CoA reductase.

## History
* EC 1.3.99.20 created 2000, deleted 2011
